Anticancer role of JAC in AGS cells
Jaceosidin induces apoptosis and inhibits migration in AGS gastric cancer cells by regulating ROS-mediated signaling pathways. Jian Liu, et al. Redox Rep. 2024 Feb 6;29(1). PMC10854459, F8

Schematic diagram of the anticancer role of JAC in AGS cells. JAC plays an anti-GC activity by accumulating ROS further induced mitochondria-dependent apoptosis through the MAPK/STAT3/NF-κB signaling pathway, arresting cells in the G0/G1 phase by inhibiting the AKT signaling pathway and inhibiting cell migration by inhibiting the Wnt-3a/GSK-3β/β-catenin signaling pathway

Automatic matches of the figure's words to Homo sapiens gene names (unchecked): WNT3A, CDK2, STAT3, CDK4, CDK6, BAD, CDH1, CDH2, CTNNB1
